Organism: Campylobacter jejuni subsp. jejuni serotype O:23/36 (strain 81-176)

Sub-pathway: protoheme from protoporphyrin-IX
Step 1 of 1: Ferrochelatase, gene hemH (CJJ81176_0531), UniProt A1VYL5, EC 4.98.1.1
  heme b + 2 H(+) = protoporphyrin IX + Fe(2+) [RHEA:22584]
  Location: Cytoplasm
  Evidence for the pathway: by sequence model

Pathway: protoheme biosynthesis (porphyrin-containing compound metabolism) in Campylobacter jejuni subsp. jejuni serotype O:23/36 (strain 81-176).
